NF-kappa-B essential modulator
KEGG ortholog K20700
Symbol: KEY

## Pathways
Toll and Imd signaling pathway (map04624)

## Genes in model organisms
Drosophila melanogaster (fruit fly): key

## References
Silverman N et al. A Drosophila IkappaB kinase complex required for Relish cleavage and antibacterial immunity. Genes Dev 14:2461-71 (2000) PMID:11018014
